# HLA-DPA1
Organism: Homo sapiens
Protein name: HLA class II histocompatibility antigen, DP alpha 1 chain

Ligands in cell-cell communication lists:
GAL (Galanin peptides): listed by CellPhoneDB (via LIANA), LIANA consensus
TNFSF9 (Tumor necrosis factor ligand superfamily member 9): listed by CellPhoneDB (via LIANA), LIANA consensus